NT5C
Organism: Homo sapiens

Complexes listed under this subunit:
- NT5C x2 [PDB; PDB:4l57, PDB:2i7d, PDB:6g2n, PDB:4yih]